One subsystem of OptFlux repository model iJK849, a genome-scale metabolic model of an organism that the file does not name: 2 reactions.

1. ornithine carbamoyltransferase
   carbmylp + orn <=> Phosphate + citl  (mitochondrion)

2. urease
   Urea CH4N2O + H2O => CO2 + 2 Ammonia  (cytosol)

Subsystem: urea cycle